# Lipo-oligosaccharide
KEGG compound C06706

[Pathways]
- ABC transporters (map02010)

[Cross-references]
- PubChem: 8931
